Organism: Homo sapiens

Regulation collected from pathway and interaction resources:
1. ANK2 (Ankyrin-2) activates [this gene product] [SIGNOR; PMID 24394417]
2. DCC (Netrin receptor DCC) activates [this gene product] [SIGNOR; PMID 12827203]
3. GNB1 (Guanine nucleotide-binding protein G(I)/G(S)/G(T) subunit beta-1) activates [this gene product] [HPRD, Wang; PMID 9009193]
4. GNB2 (Guanine nucleotide-binding protein G(I)/G(S)/G(T) subunit beta-2) activates [this gene product] [CA1; PMID 9009193]
5. PRKACA (cAMP-dependent protein kinase catalytic subunit alpha) inhibits [this gene product] [CA1, Cui2007, KEGG, Wang; PMID 12410316]
6. Signalling regulators without a cited paper, each activates [this gene product]: CNR1, GNA12, GNA13, GNAQ, GNGT1, LPAR3, PPP1R14A [Wang]
7. Signalling regulators without a cited paper, each inhibits [this gene product]: GNB5, KCNJ3 [KEGG]; STX1A [Wang]
8. AR (Androgen receptor) regulates transcription of [this gene product] [HTRIdb; PMID 20610535]
9. EPAS1 (Endothelial PAS domain-containing protein 1) induces transcription of [this gene product] [SIGNOR; PMID 15833863]
10. HIF1A (Hypoxia-inducible factor 1-alpha) regulates transcription of [this gene product] [HOCOMOCO, PAZAR, ReMap, DoRothEA confidence B; PMID 21447827]
11. Binding partners, no direction known: AMIGO2 [InnateDB, Lit-BM-17; PMID 21078624]; ARHGAP22 [InnateDB, Lit-BM-17; PMID 21078624]; CABP1 [BioGRID, HPRD, Lit-BM-17; PMID 11865310, 14570872]; CACNA2D1 [HINT, Wang; PMID 38443561]; CACNB1 [HPRD, Wang; PMID 1370480]; CACNB3 [HINT, Wang; PMID 38443561]; CACNB4 [BioGRID, HINT, HPRD, Wang; PMID 10212211, 9442082]; CSNK2B [InnateDB, Lit-BM-17; PMID 21078624]; DNAJC5 [CA1, Cui2007, Wang; PMID 9593683]; LAMB1 [InnateDB, Lit-BM-17; PMID 21078624]; PPM1A [HPRD, Wang; PMID 15728831]; RBM12B [InnateDB, Lit-BM-17; PMID 21078624]; RYR1 [KEGG, Wang]; SNAP25 [Cui2007, Wang]; STX3 [CA1, Cui2007, Wang; PMID 8524397, 9593683]; SYT1 [CA1, Cui2007, HPRD, Wang; PMID 9593683, 9303303]; TSPOAP1 [InnateDB, Lit-BM-17; PMID 21078624]; TUBB2B [InnateDB, Lit-BM-17; PMID 21078624]; YLPM1 [InnateDB, Lit-BM-17; PMID 21078624]

Intercellular roles and location: intracellular, ion channel, plasma membrane, transmembrane, transporter
SIGNOR pathways: Axon guidance

Target: CACNA1A
Identifier: O00555
Protein name: Voltage-dependent P/Q-type calcium channel subunit alpha-1A